Ionomycin (part 3 of 18)
Oryctolagus cuniculus, Comparative Toxicogenomics Database, MeSH D015759

- [Tetradecanoylphorbol Acetate co-treated with Ionomycin] results in decreased expression of CA13 mRNA (PMID 25613284)
- [Tetradecanoylphorbol Acetate co-treated with Ionomycin] results in increased expression of CA2 mRNA (PMID 25613284)
- [Tetradecanoylphorbol Acetate co-treated with Ionomycin] results in decreased expression of CA4 mRNA (PMID 25613284)
- [Tetradecanoylphorbol Acetate co-treated with Ionomycin] results in decreased expression of CA5B mRNA (PMID 25613284)
- [Tetradecanoylphorbol Acetate co-treated with Ionomycin] results in increased expression of CAAP1 mRNA (PMID 25613284)
- [Tetradecanoylphorbol Acetate co-treated with Ionomycin] results in increased expression of CAB39 mRNA (PMID 25613284)
- [Tetradecanoylphorbol Acetate co-treated with Ionomycin] results in decreased expression of CAB39L mRNA (PMID 25613284)
- [Tetradecanoylphorbol Acetate co-treated with Ionomycin] results in decreased expression of CACNA2D1 mRNA (PMID 25613284)
- [Tetradecanoylphorbol Acetate co-treated with Ionomycin] results in decreased expression of CACUL1 mRNA (PMID 25613284)
- [Tetradecanoylphorbol Acetate co-treated with Ionomycin] results in increased expression of CACYBP mRNA (PMID 25613284)
- [Tetradecanoylphorbol Acetate co-treated with Ionomycin] results in decreased expression of CAGE1 mRNA (PMID 25613284)
- [Tetradecanoylphorbol Acetate co-treated with Ionomycin] results in decreased expression of CALCOCO1 mRNA (PMID 25613284)
- [Tetradecanoylphorbol Acetate co-treated with Ionomycin] results in decreased expression of CALCOCO2 mRNA (PMID 25613284)
- [Tetradecanoylphorbol Acetate co-treated with Ionomycin] results in decreased expression of CALCRL mRNA (PMID 25613284)
- [Tetradecanoylphorbol Acetate co-treated with Ionomycin] results in decreased expression of CALD1 mRNA (PMID 25613284)
- [Tetradecanoylphorbol Acetate co-treated with Ionomycin] results in decreased expression of CALHM2 mRNA (PMID 25613284)
- [Tetradecanoylphorbol Acetate co-treated with Ionomycin] results in decreased expression of CALHM6 mRNA (PMID 25613284)
- [Tetradecanoylphorbol Acetate co-treated with Ionomycin] results in increased expression of CALM2 mRNA (PMID 25613284)
- [Tetradecanoylphorbol Acetate co-treated with Ionomycin] results in increased expression of CALM3 mRNA (PMID 25613284)
- [Tetradecanoylphorbol Acetate co-treated with Ionomycin] results in decreased expression of CALML4 mRNA (PMID 25613284)
- [Tetradecanoylphorbol Acetate co-treated with Ionomycin] results in decreased expression of CAMK1D mRNA (PMID 25613284)
- [Tetradecanoylphorbol Acetate co-treated with Ionomycin] results in increased expression of CAMK2D mRNA (PMID 25613284)
- [Tetradecanoylphorbol Acetate co-treated with Ionomycin] results in decreased expression of CAMK2G mRNA (PMID 25613284)
- [Tetradecanoylphorbol Acetate co-treated with Ionomycin] results in increased expression of CAMK2N1 mRNA (PMID 25613284)
- [Tetradecanoylphorbol Acetate co-treated with Ionomycin] results in decreased expression of CAMK4 mRNA (PMID 25613284)
- [Tetradecanoylphorbol Acetate co-treated with Ionomycin] results in increased expression of CAMKK2 mRNA (PMID 25613284)
- [Tetradecanoylphorbol Acetate co-treated with Ionomycin] results in increased expression of CAMKV mRNA (PMID 25613284)
- [Tetradecanoylphorbol Acetate co-treated with Ionomycin] results in decreased expression of CAMP mRNA (PMID 25613284)
- [Tetradecanoylphorbol Acetate co-treated with Ionomycin] results in increased expression of CAND1 mRNA (PMID 25613284)
- [Tetradecanoylphorbol Acetate co-treated with Ionomycin] results in increased expression of CANX mRNA (PMID 25613284)
- [Tetradecanoylphorbol Acetate co-treated with Ionomycin] results in decreased expression of CAP1 mRNA (PMID 25613284)
- [Tetradecanoylphorbol Acetate co-treated with Ionomycin] results in decreased expression of CAPN15 mRNA (PMID 25613284)
- [Tetradecanoylphorbol Acetate co-treated with Ionomycin] results in decreased expression of CAPN2 mRNA (PMID 25613284)
- [Tetradecanoylphorbol Acetate co-treated with Ionomycin] results in decreased expression of CAPN3 mRNA (PMID 25613284)
- [Tetradecanoylphorbol Acetate co-treated with Ionomycin] results in increased expression of CAPNS1 mRNA (PMID 25613284)
- [Tetradecanoylphorbol Acetate co-treated with Ionomycin] results in increased expression of CAPRIN1 mRNA (PMID 25613284)
- [Tetradecanoylphorbol Acetate co-treated with Ionomycin] results in decreased expression of CAPZB mRNA (PMID 25613284)
- [Tetradecanoylphorbol Acetate co-treated with Ionomycin] results in decreased expression of CARD6 mRNA (PMID 25613284)
- [Tetradecanoylphorbol Acetate co-treated with Ionomycin] results in decreased expression of CARF mRNA (PMID 25613284)
- [Tetradecanoylphorbol Acetate co-treated with Ionomycin] results in increased expression of CASK mRNA (PMID 25613284)
- [Tetradecanoylphorbol Acetate co-treated with Ionomycin] results in decreased expression of CASP1 mRNA (PMID 25613284)
- [Tetradecanoylphorbol Acetate co-treated with Ionomycin] results in decreased expression of CASP16 mRNA (PMID 25613284)
- [Tetradecanoylphorbol Acetate co-treated with Ionomycin] affects the expression of CASP3 mRNA (PMID 25613284)
- [Tetradecanoylphorbol Acetate co-treated with Ionomycin] results in decreased expression of CASP4 mRNA (PMID 25613284)
- [Tetradecanoylphorbol Acetate co-treated with Ionomycin] results in decreased expression of CASP6 mRNA (PMID 25613284)
- [Tetradecanoylphorbol Acetate co-treated with Ionomycin] results in decreased expression of CASP8 mRNA (PMID 25613284)
- [Tetradecanoylphorbol Acetate co-treated with Ionomycin] results in decreased expression of CASP9 mRNA (PMID 25613284)
- [Tetradecanoylphorbol Acetate co-treated with Ionomycin] results in decreased expression of CASQ1 mRNA (PMID 25613284)
- [Tetradecanoylphorbol Acetate co-treated with Ionomycin] results in increased expression of CASS4 mRNA (PMID 25613284)
- [Tetradecanoylphorbol Acetate co-treated with Ionomycin] results in decreased expression of CASZ1 mRNA (PMID 25613284)
- [Tetradecanoylphorbol Acetate co-treated with Ionomycin] results in decreased expression of CAT mRNA (PMID 25613284)
- [Tetradecanoylphorbol Acetate co-treated with Ionomycin] results in increased expression of CAVIN3 mRNA (PMID 25613284)
- [Tetradecanoylphorbol Acetate co-treated with Ionomycin] results in increased expression of CBLB mRNA (PMID 25613284)
- [Tetradecanoylphorbol Acetate co-treated with Ionomycin] results in decreased expression of CBR3 mRNA (PMID 25613284)
- [Tetradecanoylphorbol Acetate co-treated with Ionomycin] results in decreased expression of CBS mRNA (PMID 25613284)
- [Tetradecanoylphorbol Acetate co-treated with Ionomycin] affects the expression of CBX1 mRNA (PMID 25613284)
- [Tetradecanoylphorbol Acetate co-treated with Ionomycin] results in increased expression of CBX5 mRNA (PMID 25613284)
- [Tetradecanoylphorbol Acetate co-treated with Ionomycin] results in increased expression of CBY1 mRNA (PMID 25613284)
- [Tetradecanoylphorbol Acetate co-treated with Ionomycin] results in decreased expression of CC2D1B mRNA (PMID 25613284)
- [Tetradecanoylphorbol Acetate co-treated with Ionomycin] results in decreased expression of CC2D2A mRNA (PMID 25613284)
- [Tetradecanoylphorbol Acetate co-treated with Ionomycin] results in increased expression of CCBE1 mRNA (PMID 25613284)
- [Tetradecanoylphorbol Acetate co-treated with Ionomycin] results in decreased expression of CCDC107 mRNA (PMID 25613284)
- [Tetradecanoylphorbol Acetate co-treated with Ionomycin] results in decreased expression of CCDC110 mRNA (PMID 25613284)
- [Tetradecanoylphorbol Acetate co-treated with Ionomycin] results in decreased expression of CCDC112 mRNA (PMID 25613284)
- [Tetradecanoylphorbol Acetate co-treated with Ionomycin] results in decreased expression of CCDC117 mRNA (PMID 25613284)
- [Tetradecanoylphorbol Acetate co-treated with Ionomycin] results in decreased expression of CCDC125 mRNA (PMID 25613284)
- [Tetradecanoylphorbol Acetate co-treated with Ionomycin] results in increased expression of CCDC134 mRNA (PMID 25613284)
- [Tetradecanoylphorbol Acetate co-treated with Ionomycin] results in increased expression of CCDC138 mRNA (PMID 25613284)
- [Tetradecanoylphorbol Acetate co-treated with Ionomycin] results in increased expression of CCDC14 mRNA (PMID 25613284)
- [Tetradecanoylphorbol Acetate co-treated with Ionomycin] results in increased expression of CCDC157 mRNA (PMID 25613284)
- [Tetradecanoylphorbol Acetate co-treated with Ionomycin] results in decreased expression of CCDC158 mRNA (PMID 25613284)
- [Tetradecanoylphorbol Acetate co-treated with Ionomycin] results in decreased expression of CCDC17 mRNA (PMID 25613284)
- [Tetradecanoylphorbol Acetate co-treated with Ionomycin] affects the expression of CCDC18 mRNA (PMID 25613284)
- [Tetradecanoylphorbol Acetate co-treated with Ionomycin] results in increased expression of CCDC181 mRNA (PMID 25613284)
- [Tetradecanoylphorbol Acetate co-treated with Ionomycin] results in decreased expression of CCDC186 mRNA (PMID 25613284)
- [Tetradecanoylphorbol Acetate co-treated with Ionomycin] results in decreased expression of CCDC22 mRNA (PMID 25613284)
- [Tetradecanoylphorbol Acetate co-treated with Ionomycin] results in increased expression of CCDC25 mRNA (PMID 25613284)
- [Tetradecanoylphorbol Acetate co-treated with Ionomycin] results in decreased expression of CCDC28A mRNA (PMID 25613284)
- [Tetradecanoylphorbol Acetate co-treated with Ionomycin] results in increased expression of CCDC34 mRNA (PMID 25613284)
- [Tetradecanoylphorbol Acetate co-treated with Ionomycin] results in increased expression of CCDC38 mRNA (PMID 25613284)
- [Tetradecanoylphorbol Acetate co-treated with Ionomycin] results in increased expression of CCDC43 mRNA (PMID 25613284)
- [Tetradecanoylphorbol Acetate co-treated with Ionomycin] results in increased expression of CCDC50 mRNA (PMID 25613284)
- [Tetradecanoylphorbol Acetate co-treated with Ionomycin] results in decreased expression of CCDC51 mRNA (PMID 25613284)
- [Tetradecanoylphorbol Acetate co-treated with Ionomycin] results in decreased expression of CCDC57 mRNA (PMID 25613284)
- [Tetradecanoylphorbol Acetate co-treated with Ionomycin] results in decreased expression of CCDC69 mRNA (PMID 25613284)
- [Tetradecanoylphorbol Acetate co-treated with Ionomycin] results in decreased expression of CCDC77 mRNA (PMID 25613284)
- [Tetradecanoylphorbol Acetate co-treated with Ionomycin] results in decreased expression of CCDC80 mRNA (PMID 25613284)
- [Tetradecanoylphorbol Acetate co-treated with Ionomycin] results in increased expression of CCDC85A mRNA (PMID 25613284)
- [Tetradecanoylphorbol Acetate co-treated with Ionomycin] results in decreased expression of CCDC88A mRNA (PMID 25613284)
- [Tetradecanoylphorbol Acetate co-treated with Ionomycin] results in increased expression of CCL1 mRNA (PMID 25613284)
- [Tetradecanoylphorbol Acetate co-treated with Ionomycin] results in increased expression of CCL2 mRNA (PMID 25613284)
- [Tetradecanoylphorbol Acetate co-treated with Ionomycin] results in increased expression of CCL20 mRNA (PMID 25613284)
- [Tetradecanoylphorbol Acetate co-treated with Ionomycin] results in decreased expression of CCL21 mRNA (PMID 25613284)
- [Tetradecanoylphorbol Acetate co-treated with Ionomycin] results in increased expression of CCL22 mRNA (PMID 25613284)
- [Tetradecanoylphorbol Acetate co-treated with Ionomycin] results in increased expression of CCL27 mRNA (PMID 25613284)
- [Tetradecanoylphorbol Acetate co-treated with Ionomycin] results in increased expression of CCL3 mRNA (PMID 25613284)
- [Tetradecanoylphorbol Acetate co-treated with Ionomycin] results in increased expression of CCL4 mRNA (PMID 25613284)
- [Tetradecanoylphorbol Acetate co-treated with Ionomycin] results in decreased expression of CCM2 mRNA (PMID 25613284)
- [Tetradecanoylphorbol Acetate co-treated with Ionomycin] results in increased expression of CCN1 mRNA (PMID 25613284)
- [Tetradecanoylphorbol Acetate co-treated with Ionomycin] results in increased expression of CCNA2 mRNA (PMID 25613284)
- [Tetradecanoylphorbol Acetate co-treated with Ionomycin] affects the expression of CCNB1 mRNA (PMID 25613284)
- [Tetradecanoylphorbol Acetate co-treated with Ionomycin] results in increased expression of CCNB1IP1 mRNA (PMID 25613284)
- [Tetradecanoylphorbol Acetate co-treated with Ionomycin] affects the expression of CCNB2 mRNA (PMID 25613284)
- [Tetradecanoylphorbol Acetate co-treated with Ionomycin] results in increased expression of CCNC mRNA (PMID 25613284)
- [Tetradecanoylphorbol Acetate co-treated with Ionomycin] results in increased expression of CCND3 mRNA (PMID 25613284)
- [Tetradecanoylphorbol Acetate co-treated with Ionomycin] results in decreased expression of CCNDBP1 mRNA (PMID 25613284)
- [Tetradecanoylphorbol Acetate co-treated with Ionomycin] results in increased expression of CCNE1 mRNA (PMID 25613284)
- [Tetradecanoylphorbol Acetate co-treated with Ionomycin] results in increased expression of CCNE2 mRNA (PMID 25613284)
- [Tetradecanoylphorbol Acetate co-treated with Ionomycin] results in increased expression of CCNF mRNA (PMID 25613284)
- [Tetradecanoylphorbol Acetate co-treated with Ionomycin] results in decreased expression of CCNG2 mRNA (PMID 25613284)
- [Tetradecanoylphorbol Acetate co-treated with Ionomycin] results in increased expression of CCNH mRNA (PMID 25613284)
- [Tetradecanoylphorbol Acetate co-treated with Ionomycin] results in increased expression of CCNJ mRNA (PMID 25613284)
- [Tetradecanoylphorbol Acetate co-treated with Ionomycin] results in increased expression of CCNL1 mRNA (PMID 25613284)
- [Tetradecanoylphorbol Acetate co-treated with Ionomycin] results in increased expression of CCP110 mRNA (PMID 25613284)
- [Tetradecanoylphorbol Acetate co-treated with Ionomycin] results in decreased expression of CCPG1 mRNA (PMID 25613284)
- [Tetradecanoylphorbol Acetate co-treated with Ionomycin] results in decreased expression of CCR1 mRNA (PMID 25613284)
- [Tetradecanoylphorbol Acetate co-treated with Ionomycin] results in decreased expression of CCR10 mRNA (PMID 25613284)
- [Tetradecanoylphorbol Acetate co-treated with Ionomycin] results in decreased expression of CCR3 mRNA (PMID 25613284)
- [Tetradecanoylphorbol Acetate co-treated with Ionomycin] results in decreased expression of CCR6 mRNA (PMID 25613284)
- [Tetradecanoylphorbol Acetate co-treated with Ionomycin] results in increased expression of CCR7 mRNA (PMID 25613284)
- [Tetradecanoylphorbol Acetate co-treated with Ionomycin] results in decreased expression of CCRL2 mRNA (PMID 25613284)
- [Tetradecanoylphorbol Acetate co-treated with Ionomycin] results in decreased expression of CCS mRNA (PMID 25613284)
- [Tetradecanoylphorbol Acetate co-treated with Ionomycin] results in decreased expression of CCSAP mRNA (PMID 25613284)
- [Tetradecanoylphorbol Acetate co-treated with Ionomycin] results in increased expression of CCT2 mRNA (PMID 25613284)
- [Tetradecanoylphorbol Acetate co-treated with Ionomycin] results in increased expression of CCT3 mRNA (PMID 25613284)
- [Tetradecanoylphorbol Acetate co-treated with Ionomycin] results in increased expression of CCT4 mRNA (PMID 25613284)
- [Tetradecanoylphorbol Acetate co-treated with Ionomycin] results in increased expression of CCT5 mRNA (PMID 25613284)
- [Tetradecanoylphorbol Acetate co-treated with Ionomycin] results in increased expression of CCT6A mRNA (PMID 25613284)
- [Tetradecanoylphorbol Acetate co-treated with Ionomycin] results in increased expression of CCT7 mRNA (PMID 25613284)
- [Tetradecanoylphorbol Acetate co-treated with Ionomycin] results in increased expression of CCT8 mRNA (PMID 25613284)
- [Tetradecanoylphorbol Acetate co-treated with Ionomycin] results in increased expression of CCZ1 mRNA (PMID 25613284)
- [Tetradecanoylphorbol Acetate co-treated with Ionomycin] results in decreased expression of CD101 mRNA (PMID 25613284)
- [Tetradecanoylphorbol Acetate co-treated with Ionomycin] results in decreased expression of CD14 mRNA (PMID 25613284)
- [Tetradecanoylphorbol Acetate co-treated with Ionomycin] results in decreased expression of CD164L2 mRNA (PMID 25613284)
- [Tetradecanoylphorbol Acetate co-treated with Ionomycin] results in decreased expression of CD19 mRNA (PMID 25613284)
- [Tetradecanoylphorbol Acetate co-treated with Ionomycin] results in decreased expression of CD1B mRNA (PMID 25613284)
- [Tetradecanoylphorbol Acetate co-treated with Ionomycin] results in increased expression of CD1C mRNA (PMID 25613284)
- [Tetradecanoylphorbol Acetate co-treated with Ionomycin] results in increased expression of CD200R1 mRNA (PMID 25613284)
- [Tetradecanoylphorbol Acetate co-treated with Ionomycin] results in decreased expression of CD22 mRNA (PMID 25613284)
- [Tetradecanoylphorbol Acetate co-treated with Ionomycin] results in decreased expression of CD244 mRNA (PMID 25613284)
- [Tetradecanoylphorbol Acetate co-treated with Ionomycin] results in increased expression of CD27 mRNA (PMID 25613284)
- [Tetradecanoylphorbol Acetate co-treated with Ionomycin] results in decreased expression of CD274 mRNA (PMID 25613284)
- [Tetradecanoylphorbol Acetate co-treated with Ionomycin] results in increased expression of CD276 mRNA (PMID 25613284)
- [Tetradecanoylphorbol Acetate co-treated with Ionomycin] results in increased expression of CD28 mRNA (PMID 25613284)
- [Tetradecanoylphorbol Acetate co-treated with Ionomycin] results in decreased expression of CD300LF mRNA (PMID 25613284)
- [Tetradecanoylphorbol Acetate co-treated with Ionomycin] results in increased expression of CD300LG mRNA (PMID 25613284)
- [Tetradecanoylphorbol Acetate co-treated with Ionomycin] results in decreased expression of CD36 mRNA (PMID 25613284)
- [Tetradecanoylphorbol Acetate co-treated with Ionomycin] results in decreased expression of CD37 mRNA (PMID 25613284)
- [Tetradecanoylphorbol Acetate co-treated with Ionomycin] results in decreased expression of CD38 mRNA (PMID 25613284)
- [Tetradecanoylphorbol Acetate co-treated with Ionomycin] results in increased expression of CD40 mRNA (PMID 25613284)
- [Tetradecanoylphorbol Acetate co-treated with Ionomycin] results in increased expression of CD40LG mRNA (PMID 25613284)
- [Tetradecanoylphorbol Acetate co-treated with Ionomycin] results in decreased expression of CD44 mRNA (PMID 25613284)
- [Tetradecanoylphorbol Acetate co-treated with Ionomycin] results in increased expression of CD5 mRNA (PMID 25613284)
- [Tetradecanoylphorbol Acetate co-treated with Ionomycin] results in decreased expression of CD53 mRNA (PMID 25613284)
- [Tetradecanoylphorbol Acetate co-treated with Ionomycin] results in decreased expression of CD63 mRNA (PMID 25613284)
- [Tetradecanoylphorbol Acetate co-treated with Ionomycin] results in decreased expression of CD68 mRNA (PMID 25613284)
- [Tetradecanoylphorbol Acetate co-treated with Ionomycin] results in increased expression of CD70 mRNA (PMID 25613284)
- [Tetradecanoylphorbol Acetate co-treated with Ionomycin] results in decreased expression of CD74 mRNA (PMID 25613284)
- [Tetradecanoylphorbol Acetate co-treated with Ionomycin] results in decreased expression of CD79B mRNA (PMID 25613284)
- [Tetradecanoylphorbol Acetate co-treated with Ionomycin] results in increased expression of CD82 mRNA (PMID 25613284)
- [Tetradecanoylphorbol Acetate co-treated with Ionomycin] results in increased expression of CD83 mRNA (PMID 25613284)
- [Tetradecanoylphorbol Acetate co-treated with Ionomycin] results in increased expression of CD84 mRNA (PMID 25613284)
- [Tetradecanoylphorbol Acetate co-treated with Ionomycin] results in decreased expression of CD9 mRNA (PMID 25613284)
- [Tetradecanoylphorbol Acetate co-treated with Ionomycin] results in increased expression of CDA mRNA (PMID 25613284)
- [Tetradecanoylphorbol Acetate co-treated with Ionomycin] results in increased expression of CDADC1 mRNA (PMID 25613284)
- [Tetradecanoylphorbol Acetate co-treated with Ionomycin] results in decreased expression of CDC123 mRNA (PMID 25613284)
- [Tetradecanoylphorbol Acetate co-treated with Ionomycin] affects the expression of CDC20 mRNA (PMID 25613284)
- [Tetradecanoylphorbol Acetate co-treated with Ionomycin] results in increased expression of CDC23 mRNA (PMID 25613284)
- [Tetradecanoylphorbol Acetate co-treated with Ionomycin] results in increased expression of CDC25A mRNA (PMID 25613284)
- [Tetradecanoylphorbol Acetate co-treated with Ionomycin] results in decreased expression of CDC25B mRNA (PMID 25613284)
- [Tetradecanoylphorbol Acetate co-treated with Ionomycin] affects the expression of CDC26 mRNA (PMID 25613284)
- [Tetradecanoylphorbol Acetate co-treated with Ionomycin] results in decreased expression of CDC42SE1 mRNA (PMID 25613284)
- [Tetradecanoylphorbol Acetate co-treated with Ionomycin] results in increased expression of CDC6 mRNA (PMID 25613284)
- [Tetradecanoylphorbol Acetate co-treated with Ionomycin] results in increased expression of CDC7 mRNA (PMID 25613284)
- [Tetradecanoylphorbol Acetate co-treated with Ionomycin] affects the expression of CDCA2 mRNA (PMID 25613284)
- [Tetradecanoylphorbol Acetate co-treated with Ionomycin] results in increased expression of CDCA7 mRNA (PMID 25613284)
- [Tetradecanoylphorbol Acetate co-treated with Ionomycin] results in decreased expression of CDCA7L mRNA (PMID 25613284)
- [Tetradecanoylphorbol Acetate co-treated with Ionomycin] results in increased expression of CDCA8 mRNA (PMID 25613284)
- [Tetradecanoylphorbol Acetate co-treated with Ionomycin] results in increased expression of CDH23 mRNA (PMID 25613284)
- [Tetradecanoylphorbol Acetate co-treated with Ionomycin] results in decreased expression of CDH24 mRNA (PMID 25613284)
- [Tetradecanoylphorbol Acetate co-treated with Ionomycin] affects the expression of CDK1 mRNA (PMID 25613284)
- [Tetradecanoylphorbol Acetate co-treated with Ionomycin] results in decreased expression of CDK13 mRNA (PMID 25613284)
- [Tetradecanoylphorbol Acetate co-treated with Ionomycin] results in decreased expression of CDK18 mRNA (PMID 25613284)
- [Tetradecanoylphorbol Acetate co-treated with Ionomycin] results in increased expression of CDK4 mRNA (PMID 25613284)
- [Tetradecanoylphorbol Acetate co-treated with Ionomycin] results in increased expression of CDK5R1 mRNA (PMID 25613284)
- [Tetradecanoylphorbol Acetate co-treated with Ionomycin] results in increased expression of CDK6 mRNA (PMID 25613284)
- [Tetradecanoylphorbol Acetate co-treated with Ionomycin] results in increased expression of CDK7 mRNA (PMID 25613284)
- [Tetradecanoylphorbol Acetate co-treated with Ionomycin] results in increased expression of CDK8 mRNA (PMID 25613284)
- [Tetradecanoylphorbol Acetate co-treated with Ionomycin] results in increased expression of CDKN1A mRNA (PMID 25613284)
- [Tetradecanoylphorbol Acetate co-treated with Ionomycin] results in decreased expression of CDKN1B mRNA (PMID 25613284)
- [Tetradecanoylphorbol Acetate co-treated with Ionomycin] results in increased expression of CDKN2AIPNL mRNA (PMID 25613284)
- [Tetradecanoylphorbol Acetate co-treated with Ionomycin] results in decreased expression of CDKN2D mRNA (PMID 25613284)
- [Tetradecanoylphorbol Acetate co-treated with Ionomycin] affects the expression of CDKN3 mRNA (PMID 25613284)
- [Tetradecanoylphorbol Acetate co-treated with Ionomycin] results in decreased expression of CDPF1 mRNA (PMID 25613284)
- [Tetradecanoylphorbol Acetate co-treated with Ionomycin] results in increased expression of CDV3 mRNA (PMID 25613284)
- [Tetradecanoylphorbol Acetate co-treated with Ionomycin] results in increased expression of CDYL2 mRNA (PMID 25613284)
- [Tetradecanoylphorbol Acetate co-treated with Ionomycin] results in decreased expression of CEBPA mRNA (PMID 25613284)
- [Tetradecanoylphorbol Acetate co-treated with Ionomycin] results in decreased expression of CEBPB mRNA (PMID 25613284)
- [Tetradecanoylphorbol Acetate co-treated with Ionomycin] results in decreased expression of CEBPD mRNA (PMID 25613284)
- [Tetradecanoylphorbol Acetate co-treated with Ionomycin] results in decreased expression of CEBPE mRNA (PMID 25613284)
- [Tetradecanoylphorbol Acetate co-treated with Ionomycin] results in increased expression of CEBPG mRNA (PMID 25613284)
- [Tetradecanoylphorbol Acetate co-treated with Ionomycin] results in increased expression of CEBPZ mRNA (PMID 25613284)
- [Tetradecanoylphorbol Acetate co-treated with Ionomycin] results in decreased expression of CECR2 mRNA (PMID 25613284)
- [Tetradecanoylphorbol Acetate co-treated with Ionomycin] results in increased expression of CELF1 mRNA (PMID 25613284)
- [Tetradecanoylphorbol Acetate co-treated with Ionomycin] results in decreased expression of CELF2 mRNA (PMID 25613284)
- [Tetradecanoylphorbol Acetate co-treated with Ionomycin] results in increased expression of CELSR2 mRNA (PMID 25613284)
- [Tetradecanoylphorbol Acetate co-treated with Ionomycin] results in decreased expression of CEMIP2 mRNA (PMID 25613284)
- [Tetradecanoylphorbol Acetate co-treated with Ionomycin] results in decreased expression of CENATAC mRNA (PMID 25613284)
- [Tetradecanoylphorbol Acetate co-treated with Ionomycin] affects the expression of CENPA mRNA (PMID 25613284)
- [Tetradecanoylphorbol Acetate co-treated with Ionomycin] affects the expression of CENPC mRNA (PMID 25613284)
- [Tetradecanoylphorbol Acetate co-treated with Ionomycin] affects the expression of CENPE mRNA (PMID 25613284)
- [Tetradecanoylphorbol Acetate co-treated with Ionomycin] affects the expression of CENPF mRNA (PMID 25613284)
- [Tetradecanoylphorbol Acetate co-treated with Ionomycin] affects the expression of CENPH mRNA (PMID 25613284)
- [Tetradecanoylphorbol Acetate co-treated with Ionomycin] affects the expression of CENPL mRNA (PMID 25613284)
- [Tetradecanoylphorbol Acetate co-treated with Ionomycin] results in increased expression of CENPN mRNA (PMID 25613284)
- [Tetradecanoylphorbol Acetate co-treated with Ionomycin] results in increased expression of CENPP mRNA (PMID 25613284)
- [Tetradecanoylphorbol Acetate co-treated with Ionomycin] results in increased expression of CENPS mRNA (PMID 25613284)
- [Tetradecanoylphorbol Acetate co-treated with Ionomycin] results in increased expression of CENPT mRNA (PMID 25613284)
- [Tetradecanoylphorbol Acetate co-treated with Ionomycin] affects the expression of CENPU mRNA (PMID 25613284)
- [Tetradecanoylphorbol Acetate co-treated with Ionomycin] results in increased expression of CENPV mRNA (PMID 25613284)
- [Tetradecanoylphorbol Acetate co-treated with Ionomycin] results in increased expression of CENPW mRNA (PMID 25613284)
- [Tetradecanoylphorbol Acetate co-treated with Ionomycin] results in increased expression of CEP128 mRNA (PMID 25613284)
- [Tetradecanoylphorbol Acetate co-treated with Ionomycin] results in increased expression of CEP135 mRNA (PMID 25613284)
- [Tetradecanoylphorbol Acetate co-treated with Ionomycin] affects the expression of CEP152 mRNA (PMID 25613284)
- [Tetradecanoylphorbol Acetate co-treated with Ionomycin] results in increased expression of CEP164 mRNA (PMID 25613284)
- [Tetradecanoylphorbol Acetate co-treated with Ionomycin] results in decreased expression of CEP170 mRNA (PMID 25613284)
- [Tetradecanoylphorbol Acetate co-treated with Ionomycin] affects the expression of CEP192 mRNA (PMID 25613284)
- [Tetradecanoylphorbol Acetate co-treated with Ionomycin] results in increased expression of CEP290 mRNA (PMID 25613284)
- [Tetradecanoylphorbol Acetate co-treated with Ionomycin] affects the expression of CEP44 mRNA (PMID 25613284)
- [Tetradecanoylphorbol Acetate co-treated with Ionomycin] affects the expression of CEP55 mRNA (PMID 25613284)
- [Tetradecanoylphorbol Acetate co-treated with Ionomycin] results in increased expression of CEP57 mRNA (PMID 25613284)
- [Tetradecanoylphorbol Acetate co-treated with Ionomycin] results in increased expression of CEP57L1 mRNA (PMID 25613284)
- [Tetradecanoylphorbol Acetate co-treated with Ionomycin] results in increased expression of CEP78 mRNA (PMID 25613284)
- [Tetradecanoylphorbol Acetate co-treated with Ionomycin] results in increased expression of CEP85L mRNA (PMID 25613284)
- [Tetradecanoylphorbol Acetate co-treated with Ionomycin] results in decreased expression of CEP95 mRNA (PMID 25613284)
- [Tetradecanoylphorbol Acetate co-treated with Ionomycin] results in increased expression of CEP97 mRNA (PMID 25613284)
- [Tetradecanoylphorbol Acetate co-treated with Ionomycin] results in decreased expression of CERCAM mRNA (PMID 25613284)
- [Tetradecanoylphorbol Acetate co-treated with Ionomycin] results in increased expression of CERS4 mRNA (PMID 25613284)
- [Tetradecanoylphorbol Acetate co-treated with Ionomycin] results in decreased expression of CERS5 mRNA (PMID 25613284)
- [Tetradecanoylphorbol Acetate co-treated with Ionomycin] results in decreased expression of CERS6 mRNA (PMID 25613284)
- [Tetradecanoylphorbol Acetate co-treated with Ionomycin] results in decreased expression of CERT1 mRNA (PMID 25613284)
- [Tetradecanoylphorbol Acetate co-treated with Ionomycin] results in increased expression of CETN3 mRNA (PMID 25613284)
- [Tetradecanoylphorbol Acetate co-treated with Ionomycin] results in increased expression of CFAP263 mRNA (PMID 25613284)
- [Tetradecanoylphorbol Acetate co-treated with Ionomycin] results in increased expression of CFAP36 mRNA (PMID 25613284)
- [Tetradecanoylphorbol Acetate co-treated with Ionomycin] results in decreased expression of CFAP43 mRNA (PMID 25613284)
- [Tetradecanoylphorbol Acetate co-treated with Ionomycin] results in increased expression of CFLAR mRNA (PMID 25613284)
- [Tetradecanoylphorbol Acetate co-treated with Ionomycin] results in decreased expression of CFP mRNA (PMID 25613284)
- [Tetradecanoylphorbol Acetate co-treated with Ionomycin] results in decreased expression of CGA mRNA (PMID 25613284)
